Reaction: H+ + NADPH + O2 + Fenthion <-> H2O + NADP+ + Sulfur + Fenthion-oxon (SABIO-RK)

Homo sapiens: unspecific monooxygenase (EC 1.14.14.1). Source: The participation of human hepatic P450 isoforms, flavin-containing monooxygenases and aldehyde oxidase in the biotransformation of the insecticide fenthion (PMID 18845175).
  - Fenthion + O2 + H+ + NADPH => NADP+ + Sulfur + H2O + Fenthion-oxon; tissue liver; cofactor Mg2+; rate law Michaelis-Menten; pH 7.4, 37 °C; concentration(Fenthion) 1e-06 to 0.0005 M, Vmax 5.167e-09 ± 5e-10 mol s^-1 g^-1, concentration(unknown compound) 1 mg/ml, concentration(NADPH) 0.001 M, Km(Fenthion) 1.3e-05 ± 4e-06 M, Vmax/Km(Fenthion) 0.0003333 l g^-1 s^-1, concentration(Mg2+) 0.002 M
  - H+ + NADPH + Fenthion + O2 => Sulfur + NADP+ + Fenthion-oxon + H2O; tissue liver; cofactor Mg2+; pH 7.4, 37 °C; Vmax 4e-09 ± 3e-10 mol s^-1 g^-1, Km(Fenthion) 1.1e-05 ± 6e-06 M, concentration(Fenthion) 1e-06 to 0.0005 M, Km(Fenthion) 3.8e-06 ± 4e-07 M, Vmax/Km(Fenthion) 0.0003333 l g^-1 s^-1, Vmax/Km(Fenthion) 0.003333 l g^-1 s^-1, concentration(NADPH) 0.001 M, Km(Fenthion) 1e-06 ± 3e-07 M, concentration(Mg2+) 0.002 M, Vmax 1.267e-08 ± 1.667e-10 mol s^-1 g^-1, Vmax/Km(Fenthion) 0.008333 l g^-1 s^-1, concentration(unknown compound) 1 mg/ml, Vmax 8.667e-09 ± 6.667e-10 mol s^-1 g^-1
  - NADPH + Fenthion + H+ + O2 => Fenthion-oxon + Sulfur + NADP+ + H2O; tissue liver; cofactor Mg2+; rate law Michaelis-Menten; pH 7.4, 37 °C; Vmax 1e-08 ± 1.667e-10 mol s^-1 g^-1, concentration(Fenthion) 1e-06 to 0.0005 M, concentration(NADPH) 0.001 M, concentration(Mg2+) 0.002 M, Km(Fenthion) 6.7e-06 ± 6e-07 M, concentration(unknown compound) 1 mg/ml, Vmax/Km(Fenthion) 0.0015 l g^-1 s^-1
  - NADPH + H+ + O2 + Fenthion => NADP+ + H2O + Sulfur + Fenthion-oxon; tissue liver; cofactor Mg2+; rate law Michaelis-Menten; pH 7.4, 37 °C; concentration(Fenthion) 1e-06 to 0.0005 M, concentration(unknown compound) 1 mg/ml, Km(Fenthion) 1.2e-05 ± 4e-06 M, Vmax/Km(Fenthion) 0.0003333 l g^-1 s^-1, concentration(Mg2+) 0.002 M, concentration(NADPH) 0.001 M, Vmax 3.167e-09 ± 3.333e-10 mol s^-1 g^-1
  - NADPH + O2 + H+ + Fenthion => Sulfur + Fenthion-oxon + H2O + NADP+; tissue liver; cofactor Mg2+; rate law Michaelis-Menten; pH 7.4, 37 °C; Vmax/Km(Fenthion) 0.0005 l g^-1 s^-1, concentration(Fenthion) 1e-06 to 0.0005 M, Vmax 4.333e-09 ± 5e-10 mol s^-1 g^-1, concentration(NADPH) 0.001 M, Km(Fenthion) 9e-06 ± 3e-06 M, concentration(Mg2+) 0.002 M, concentration(unknown compound) 1 mg/ml
Homo sapiens: unspecific monooxygenase (EC 1.14.14.1), CYP1A2 (P05177). Source: The participation of human hepatic P450 isoforms, flavin-containing monooxygenases and aldehyde oxidase in the biotransformation of the insecticide fenthion (PMID 18845175).
  - H+ + O2 + Fenthion + NADPH => H2O + NADP+ + Fenthion-oxon + Sulfur; tissue liver; cofactor Mg2+; recombinant; pH 7.4, 37 °C; Vmax/Km(Fenthion) 0.008667 l g^-1 s^-1, concentration(Fenthion) 5e-07 to 0.0001 M, concentration(NADPH) 0.001 M, Vmax/Km(Fenthion) 3.167e+04 M^-1 s^-1, Vmax 0.06333 ± 0.005 mol s^-1 mol^-1, concentration(unknown compound) 5e-08 M, Km(Fenthion) 1.6e-06 ± 4e-07 M, concentration(Mg2+) 0.002 M
Homo sapiens: unspecific monooxygenase (EC 1.14.14.1), CYP3A4 (P08684). Source: The participation of human hepatic P450 isoforms, flavin-containing monooxygenases and aldehyde oxidase in the biotransformation of the insecticide fenthion (PMID 18845175).
  - NADPH + O2 + H+ + Fenthion => Fenthion-oxon + Sulfur + H2O + NADP+; tissue liver; cofactor Mg2+; recombinant; pH 7.4, 37 °C; Vmax/Km(Fenthion) 5e-05 l g^-1 s^-1, Km(Fenthion) 8.9e-05 ± 4.8e-05 M, Vmax/Km(Fenthion) 333.3 M^-1 s^-1, Vmax 0.02833 ± 0.008333 mol s^-1 mol^-1, concentration(NADPH) 0.001 M, concentration(Mg2+) 0.002 M, concentration(unknown compound) 5e-08 M, concentration(Fenthion) 5e-07 to 0.0001 M
Homo sapiens: unspecific monooxygenase (EC 1.14.14.1), CYP2C9 (P11712). Source: The participation of human hepatic P450 isoforms, flavin-containing monooxygenases and aldehyde oxidase in the biotransformation of the insecticide fenthion (PMID 18845175).
  - Fenthion + O2 + NADPH + H+ => NADP+ + Sulfur + Fenthion-oxon + H2O; tissue liver; cofactor Mg2+; recombinant; pH 7.4, 37 °C; concentration(NADPH) 0.001 M, concentration(unknown compound) 5e-08 M, concentration(Fenthion) 5e-07 to 0.0001 M, Vmax 0.02333 ± 0.001667 mol s^-1 mol^-1, Km(Fenthion) 1.2e-05 ± 4e-06 M, Vmax/Km(Fenthion) 0.0006667 l g^-1 s^-1, concentration(Mg2+) 0.002 M, Vmax/Km(Fenthion) 2000 M^-1 s^-1
Homo sapiens: unspecific monooxygenase (EC 1.14.14.1), CYP2B6 (P20813). Source: The participation of human hepatic P450 isoforms, flavin-containing monooxygenases and aldehyde oxidase in the biotransformation of the insecticide fenthion (PMID 18845175).
  - O2 + Fenthion + NADPH + H+ => H2O + Fenthion-oxon + Sulfur + NADP+; tissue liver; cofactor Mg2+; recombinant; pH 7.4, 37 °C; concentration(NADPH) 0.001 M, Vmax/Km(Fenthion) 0.01033 l g^-1 s^-1, Km(Fenthion) 2.7e-06 ± 4e-07 M, concentration(Fenthion) 5e-07 to 0.0001 M, concentration(unknown compound) 5e-08 M, concentration(Mg2+) 0.002 M, Vmax/Km(Fenthion) 1.233e+05 M^-1 s^-1, Vmax 0.3333 ± 0.01333 mol s^-1 mol^-1
Homo sapiens: unspecific monooxygenase (EC 1.14.14.1), CYP2C19 (P33261). Source: The participation of human hepatic P450 isoforms, flavin-containing monooxygenases and aldehyde oxidase in the biotransformation of the insecticide fenthion (PMID 18845175).
  - O2 + H+ + NADPH + Fenthion => Sulfur + NADP+ + H2O + Fenthion-oxon; tissue liver; cofactor Mg2+; recombinant; pH 7.4, 37 °C; concentration(NADPH) 0.001 M, concentration(Mg2+) 0.002 M, concentration(Fenthion) 5e-07 to 0.0001 M, Vmax/Km(Fenthion) 0.002333 l g^-1 s^-1, Vmax 0.02167 ± 0.0006667 mol s^-1 mol^-1, concentration(unknown compound) 5e-08 M, Vmax/Km(Fenthion) 8833 M^-1 s^-1, Km(Fenthion) 2.4e-06 ± 3e-07 M